MNXR200906: reaction in the MetaNetX namespace

Reaction: diphosphate + allo-aromadendrene = (2E,6E)-farnesyl diphosphate
Mass and charge balanced.
Compounds:
- diphosphate (MNXM11; chebi:33019), HO7P2, charge -3, SMILES [H]OP(=O)([O-])OP(=O)([O-])[O-]
- allo-aromadendrene (MNXM1369400; chebi:166670), C15H24, charge 0, SMILES C=C1CCC2C([C@@H]3[C@H](C)CC[C@H]13)C2(C)C
- (2E,6E)-farnesyl diphosphate (MNXM1363833; chebi:175763), C15H25O7P2, charge -3, SMILES CC(C)=CCC/C(C)=C/CC/C(C)=C/COP(=O)([O-])OP(=O)([O-])[O-]

The same reaction in each source database:
- Rhea 67400: (2E,6E)-farnesyl diphosphate = allo-aromadendrene + diphosphate
